A lipid-related gene of Macaca mulatta (LIPID MAPS Proteome Database).

This is NAAA, N-acylethanolamine acid amidase (Macaca mulatta).